Type: small molecule
Organism: Homo sapiens

Targets:
[this small molecule] up-regulates the activity of LTB4R by chemical activation. PMID 31160049

Regulator: leukotriene B4(1-)
Identifier: CHEBI:57461